A KEGG ortholog group

## Functional classification
  KEGG Orthology (KO) > Brite Hierarchies > Protein families: genetic information processing > Chromosome and associated proteins
  Chromosome and associated proteins > Prokaryotic type > Chromosome partitioning proteins > Other chromosome partitioning proteins

This ortholog is integrase/recombinase XerC.
KEGG ortholog K03733
Symbol: xerC

## Genes in model organisms
  Escherichia coli K-12 MG1655: xerC
  Bacillus subtilis subsp. subtilis 168: xerC
  Mycobacterium tuberculosis H37Rv: xerC
  Pseudomonas aeruginosa PAO1: sss
  Synechocystis sp. PCC 6803: xerC

## Cross-references
  COG: COG4973

## References
  Grainge I and Sherratt DJ. Xer site-specific recombination. DNA strand rejoining by recombinase XerC. J Biol Chem 274:6763-9 (1999) doi:10.1074/jbc.274.10.6763
